Subunit: A0A678ZGP6
Organism: Homo sapiens

Complexes listed under this subunit:
A0A678ZGP6 x16 [PDB; PDB:7st3, PDB:7ssh, PDB:7stg]